MCL1: pathway-derived functional interactions
Reactome functional interaction network. Organism: Homo sapiens.

- MCL1 inhibits (-) [inhibition] BCL2L11.
- MCL1 is acted on by [expression control] BCLAF1, ELK1, ELK4, SRF, STAT3, TAF1.
- MCL1 is functionally linked, without direction, to [same complex, shared input] BBC3, TP53.
- MCL1 is functionally linked, without direction, to [same complex] BAK1.